Pathway figure: Thioredoxin Glutathione Reductase from Schistosoma mansoni: An Essential Parasite Enzyme and a Key Drug Target
Paper: Thioredoxin Glutathione Reductase from Schistosoma mansoni: An Essential Parasite Enzyme and a Key Drug Target. Angela N Kuntz, et al. PLoS Med. 2007 Jun;4(6):e206. PMC1892040, F1

Caption: In mammals (upper pathway), electrons from NADPH are transferred to an oxidoreductase flavoenzyme, either thioredoxin reductase (TrxR) or glutathione reductase (GR). Electrons are then transferred from the oxidoreductase flavoenzyme to the appropriate electron carrier, either oxidized thioredoxin (Trx-S2) or glutathione disulfide (GSSG) converting them to reduced thioredoxin (Trx-[SH]2) or glutathione (GSH), respectively. Trx-(SH)2 and GSH then supply reducing equivalents for a number of different reactions, including those that are glutaredoxin (Grx)-dependent. In S. mansoni (lower pathway), TrxR and GR are replaced with a unique oxidoreductase flavoenzyme, TGR, which provides reducing equivalents for Trx-, GSH- and Grx-dependent reactions.
